# Phosphoribosylformylglycinamidine synthase (purL, b2557, UniProt P15254); also called FGAM synthase, FGAMS, Formylglycinamide ribotide amidotransferase, FGARAT, Formylglycinamide ribotide synthetase

Organism: Escherichia coli K-12 MG1655
EC: 6.3.5.3
Location: Cytoplasm
General function: Involved in catalytic activity
Specific function: ATP + N(2)-formyl-N(1)-(5-phospho-D- ribosyl)glycinamide + L-glutamine + H(2)O = ADP + phosphate + 2- (formamido)-N(1)-(5-phospho-D-ribosyl)acetamidine + L-glutamate

## Pathways
Thiamin diphosphate biosynthesis (PW002028); purine nucleotides de novo biosynthesis (PW000910); purine nucleotides de novo biosynthesis 1435709748 (PW000960); purine nucleotides de novo biosynthesis 2 (PW002033)

## Reactions
5'-Phosphoribosyl-N-formylglycinamide + Water + L-Glutamine + Adenosine triphosphate + 5'-Phosphoribosyl-N-formylglycineamide => 2-(Formamido)-N1-(5-phospho-D-ribosyl)acetamidine + L-Glutamic acid + Phosphate + Adenosine diphosphate + Hydrogen ion + L-Glutamate + ADP

## Metabolites
2-(Formamido)-N(1)-(5-phospho-D-ribosyl)acetamidine; 2-(Formamido)-N1-(5-phospho-D-ribosyl)acetamidine; 5'-Phosphoribosyl-N-formylglycineamide; Adenosine triphosphate; ADP; Hydrogen ion; Inorganic phosphate; L-Glutamate; L-Glutamine; Phosphate; Phosphoribosylformylglycineamidine; Water

## Gene Ontology
Function: carbon-nitrogen ligase activity, with glutamine as amido-N-donor; catalytic activity; ligase activity; ligase activity, forming carbon-nitrogen bonds; phosphoribosylformylglycinamidine synthase activity
Process: 'de novo' IMP biosynthetic process; cellular nitrogen compound metabolic process; IMP biosynthetic process; metabolic process; nitrogen compound metabolic process; nucleobase, nucleoside and nucleotide metabolic process; nucleobase, nucleoside, nucleotide and nucleic acid metabolic process; nucleoside phosphate metabolic process; nucleotide metabolic process; purine nucleoside monophosphate biosynthetic process; purine nucleotide biosynthetic process; purine nucleotide metabolic process; purine ribonucleoside monophosphate biosynthetic process

## References
PMID 9278503, PMID 16738553, PMID 16397293, PMID 2531746, PMID 2659070